MAGEA11: innate immunity interactions
Curated in InnateDB. Organism: Homo sapiens.

- CLUAP1 interacts with MAGEA11 (physical association). pull down, T cell, embryonic kidney cell line, PMID 16189514; affinity chromatography technology, PMID 16189514
- IL11 interacts with MAGEA11 (physical association). two hybrid, PMID 16189514
- SH2D4A interacts with MAGEA11 (physical association). pull down, T cell, embryonic kidney cell line, PMID 16189514; affinity chromatography technology, PMID 16189514
- TCEA2 interacts with MAGEA11 (physical association). pull down, T cell, embryonic kidney cell line, PMID 16189514; affinity chromatography technology, PMID 16189514